Organism: Arabidopsis thaliana
Assembly: Heterotetramer

Components:
- myo-inositol hexakisphosphate (CHEBI:17401), 1 copy
- zinc(2+) (CHEBI:29105), 3 copies
- TIR1 (Protein TRANSPORT INHIBITOR RESPONSE 1, UniProt Q570C0), 1 copy
- RBX1A (RING-box protein 1a, UniProt Q940X7), 1 copy
- ASK13 (SKP1-like protein 13, UniProt Q9M1X5), 1 copy
- CUL2 (Cullin-2, UniProt Q9SRZ0), 1 copy

Ligands: indole-3-acetic acid (IAA) (CHEBI:16411)
EC: 2.3.2.27
Evidence: biological system reconstruction evidence based on inference from background scientific knowledge used in manual assertion (ECO:0005547)
References: PMID 17410169, PMID 21554755

Complex: SCF(TIR1) ubiquitin ligase complex, variant CUL2-RBX1A-ASK13
Complex Portal accession: CPX-1569
Also called: CRL1 complex; Cullin-RING Ligase 1 complex; Cullin-RING ubiquitin Ligase 1 complex; Cullin-Really Interesting New Gene E3 Ligase 1; Cullin-RING E3 ubiquitin ligase 1; SCF-TIR1 ubiquitin-ligase complex

SCF-TIR1 is a member of the SCF (Skp1-Cullin-F-box) E3 ubiquitin ligase family, which catalyse the last step of ubiquitination cascade, promoting transfer of ubiquitin from an E2 enzyme to form a covalent bond with a substrate lysine. It perceives auxin signal and degrades Aux/IAA transcription repressors.

Properties: CUL2 is elongated and functions as a scaffold in the complex. ASK13 binds to the N-terminal region of CUL2 and acts as an adapter recruiting the F-box protein TIR1 which binds to indole-3-acetic acid (IAA) and the substrate, Aux/IAA transcription repressors. RBX1A binds to the C-terminal cullin-homology domain of CUL2 and recruits E2 enzyme. The leucine-rich repeat domain of TIR1 contains an inositol hexakisphosphate co-factor and recognizes auxin and the Aux/IAA polypeptide substrate through a single surface pocket. Anchored to the base of the TIR1 pocket, auxin binds to a partially promiscuous site. Docked on top of auxin, the Aux/IAA substrate peptide occupies the rest of the TIR1 pocket and completely encloses the hormone-binding site. By filling in a hydrophobic cavity at the protein interface, auxin enhances the TIR1-substrate interactions by acting as a molecular glue.

Gene Ontology: response to auxin (GO:0009733); SCF ubiquitin ligase complex (GO:0019005); auxin-activated signaling pathway (GO:0009734)